Organism: Homo sapiens
Source: PhosphoSitePlus regulatory sites

Modified sites with a known effect (1):
- K124 ubiquitylation: QILGSTLkLFRHPPS | function: protein degradation | PMID 26676607

Protein: FLJ33534 (Putative uncharacterized protein FLJ33534)
Protein type: Unknown function
UniProt: Q8N2B8
